L-methionine biosynthesis via salvage pathway in Escherichia coli O6:H1 (strain CFT073 / ATCC 700928 / UPEC)

Class: Amino-acid biosynthesis

Sub-pathway: S-methyl-5-thio-alpha-D-ribose 1-phosphate from S-methyl-5'-thioadenosine (hydrolase route)
Step 1 of 2: 5'-methylthioadenosine/S-adenosylhomocysteine nucleosidase, gene mtnN (c0195), UniProt P0AF13, EC 3.2.2.9
  S-adenosyl-L-homocysteine + H2O = S-(5-deoxy-D-ribos-5-yl)-L-homocysteine + adenine [RHEA:17805]
  S-methyl-5'-thioadenosine + H2O = 5-(methylsulfanyl)-D-ribose + adenine [RHEA:13617]
  5'-deoxyadenosine + H2O => 5-deoxy-D-ribose + adenine [RHEA:29859]
  Function: Catalyzes the irreversible cleavage of the glycosidic bond in both 5'-methylthioadenosine (MTA) and S-adenosylhomocysteine (SAH/AdoHcy) to adenine and the corresponding thioribose, 5'-methylthioribose and S-ribosylhomocysteine, respectively. Also cleaves 5'-deoxyadenosine, a toxic by-product of radical S-adenosylmethionine (SAM) enzymes, into 5-deoxyribose and adenine. Thus, is required for in vivo function of the radical SAM enzymes biotin synthase and lipoic acid synthase, that are inhibited by 5'-deoxyadenosine accumulation.
  Evidence for the pathway: by sequence model
